Relations of Homo sapiens KIF16B in Comparative Toxicogenomics Database, through Pathway Commons
Pathway Commons computed the links between genes from records about chemicals. Many just mean that two genes share a chemical or a treatment in the cited papers.

KIF16B has its expression controlled by NOG [PMID 27188386].
KIF16B has its state changed by AQP7 [PMID 11972053, 32406909]; AQP9 [PMID 11972053, 19341753, 32406909]; AS3MT [PMID 28537708, 32406909]; CTSL [PMID 23968587, 32406909]; GSTO1 [PMID 16930657, 32406909]; PNP [PMID 12928150, 19248796, 32406909]; SLCO1B1 [PMID 16479312, 32406909].
KIF16B is affected by (-)-epigallocatechin 3-gallate [PMID 22079256]; 2-palmitoylglycerol [PMID 37199045]; FR900359 [PMID 37730182]; Lactic Acid [PMID 30851411]; Vitamin E [PMID 19244175]; aflatoxin B1 [PMID 19770486, 21632981, 21641981, 22100608]; amiodarone [PMID 19774075]; aristolochic acid A [PMID 33212167]; arsenite(3-) [PMID 32406909]; benzo[a]pyrene [PMID 19770486, 20064835, 20106945, 21632981, 21714911, 22316170 and 2 more]; bisphenol A [PMID 32981897]; caffeine [PMID 35688186]; copper(II) sulfate [PMID 19549813]; cyclosporin A [PMID 20106945]; dorsomorphin [PMID 27188386]; doxorubicin [PMID 29803840]; entinostat [PMID 27188386]; methylmercury chloride [PMID 28001369]; nickel sulfate [PMID 22714537]; paracetamol [PMID 21420995]; potassium chromate [PMID 22079256]; quercetin [PMID 21632981, 35688186]; sodium arsenite [PMID 22714537]; temozolomide [PMID 31758290]; trichostatin A [PMID 24935251].
KIF16B is affected by valproic acid [PMID 23179753, 24383497, 24935251, 25979313, 26272509, 27188386].
KIF16B is in a complex with G3BP1.